Curated chemical-gene interactions, Comparative Toxicogenomics Database
Organism: Crassostrea virginica

The compound results in increased activity of protein:
- CAT (PMID 30743167)

Effects on cell and tissue processes:
- the compound results in increased lipid catabolic process, in Hepatopancreas (PMID 30743167)

Compound: sodium arsenate (MeSH C009277)
